fruR regulon
Bacillus subtilis subsp. subtilis str. 168, Abasy Atlas

Regulator gene: BSU14380, transcriptional regulator (DeoR family)

Repressed targets (3):
- fruK (BSU14390), phosphofructokinase: weak evidence
- fruR (BSU14380), DeoR family transcriptional regulator: weak evidence
- fruA (BSU14400), PTS system fructose-specific EIIABC component: weak evidence
